Arf1 pathway

Organism: Homo sapiens
Source: NCI-Nature Pathway Interaction Database arf_3pathway

Outcomes:
- actin filament polymerization: activated by: ARF1/GTP/ARHGAP10 {active}
- actin filament polymerization: activated by: RAC1/GTP {active, form 1}
- degradation: activated by: CD4/HIV Nef/AP2/vacuolar proton-transporting V-type ATPase complex/Coatomer protein complex/ARF1/GTP

Steps (the source gives no order; links and order are inferred where one step's product is used by another):

(1)
Equation: ARF1/GDP => ARF1/GTP {active} [plasma membrane]
Catalysed by: CYTOHESIN 1/4 (CYTH1) [cytosol]
Where:
  ARF1/GDP = complex of ARF1, GDP
  ARF1/GTP {active} = complex of ARF1, GTP
PMID: 10848997, 10652308
Leads to: step 5, step 3, step 22, step 13, step 16

(2)
Equation: ARF1/GDP => ARF1/GTP {active} [plasma membrane]
Catalysed by: ARNO (CYTH2) {active} [cytosol]
PMID: 11342560
Leads to: step 5, step 3, step 22, step 13, step 16

(3)
Equation: PLD2 => PLD2 {active}
Catalysed by: ARF1/GTP {active} [plasma membrane] | PI-4-5-P2 [plasma membrane]
Inhibitors (-): Arfaptin 2 (ARFIP2) [cytosol]
PMID: 8530346, 9694811
Leads to: step 4

(4)
Equation: Phosphatidylcholine => Choline + Phosphatidic acid
Catalysed by: PLD2 {active}
Leads to: step 5, step 12, step 8

(5)
Equation: PIP5K1A => PIP5K1A {active}
Catalysed by: Phosphatidic acid | ARF1/GTP {active} [plasma membrane]
Leads to: step 6, actin filament polymerization

(6)
Equation: PI-4-P => PI-4-5-P2
Catalysed by: PIP5K1A {active}
Leads to: step 7, step 21, step 12

(7)
Equation: ARF1/GDP => ARF1/GTP {active} [plasma membrane]
Catalysed by: BIG1/2 (ARFGEF1) [cytosol] | PI-4-5-P2
PMID: 9268368, 8144664, 10212200, 7961749
Leads to: step 5, step 3, step 22, step 13, step 16

(8)
Equation: Phosphatidic acid => DAG
Catalysed by: PAP (PAPOLA)
PMID: 8498538
Leads to: step 9

(9)
Equation: ARF-GAP1 (ARFGAP1) => ARF-GAP1 (ARFGAP1) {active}
Compartment: plasma membrane
Catalysed by: DAG
PMID: 9388229
Leads to: step 10, step 24

(10) Transport
Equation: ARF-GAP1 (ARFGAP1) {active} [plasma membrane] => ARF-GAP1 (ARFGAP1) {active}
Leads to: step 20, step 11, step 18

(11) Complex assembly
Equation: KDEL (KDELR1) {active} + ARF-GAP1 (ARFGAP1) {active} => KDEL/ARF-GAP1 {active}
Where:
  KDEL/ARF-GAP1 {active} = complex of ARF-GAP1 (ARFGAP1), KDEL (KDELR1)
PMID: 9405360
Leads to: step 20

(12)
Equation: ASAP1 => ASAP1 {active}
Compartment: plasma membrane
Catalysed by: Phosphatidic acid | PI-4-5-P2
PMID: 9819391
Leads to: step 20

(13) Transport
Equation: ARF1/GTP {active} [plasma membrane] => ARF1/GTP {active}
Leads to: step 14

(14)
Equation: Arfaptin 2/RAC1/GDP + ARF1/GTP {active} + Arfaptin 2/RAC1/GTP => ARF1/GTP/Arfaptin 2 {active} + RAC1/GTP {active, form 1} + RAC1/GDP
Where:
  Arfaptin 2/RAC1/GDP = complex of Rac1 {inactive}, Arfaptin 2 (ARFIP2), GDP
  Arfaptin 2/RAC1/GTP = complex of Rac1 {inactive}, Arfaptin 2 (ARFIP2), GTP
  ARF1/GTP/Arfaptin 2 {active} = complex of Arfaptin 2 (ARFIP2), ARF1, GTP
  RAC1/GTP {active, form 1} = complex of Rac1, GTP
  RAC1/GDP = complex of Rac1, GDP
PMID: 11346801
Leads to: step 15, actin filament polymerization

(15) Complex assembly
Equation: Arfaptin 2 (ARFIP2) + RAC1/GTP + RAC1/GDP => Arfaptin 2/RAC1/GDP + Arfaptin 2/RAC1/GTP
Where:
  RAC1/GTP = complex of GTP, Rac1 {active}
Leads to: step 14

(16) Transport
Equation: ARF1/GTP {active} [plasma membrane] => ARF1/GTP {active} [peroxisome]
Leads to: step 27

(17) Complex assembly
Equation: ARF1/GTP {active} [Golgi to ER transport vesicle membrane] + GGA3 => ARF1/GTP/GGA3 {active} [Golgi to ER transport vesicle membrane]
Where:
  ARF1/GTP/GGA3 {active} = complex of ARF1, GGA3, GTP
PMID: 10747089
Leads to: step 18

(18) Complex assembly
Equation: ARF-GAP1 (ARFGAP1) {active} + ARF1/GTP/GGA3 {active} [Golgi to ER transport vesicle membrane] => ARF1/GTP/GGA3/ARF-GAP1 {active} [Golgi to ER transport vesicle membrane]
Where:
  ARF1/GTP/GGA3/ARF-GAP1 {active} = complex of ARF1, GGA3, GTP, ARF-GAP1 (ARFGAP1) {active}
PMID: 12376537
Leads to: step 20

(19)
Equation: GIT 1-2 (GIT1) => GIT 1-2 (GIT1) {active}
Compartment: plasma membrane
Catalysed by: PIP3
PMID: 9826657
Leads to: step 20

(20) Complex assembly
Equation: coatomer protein complex/ARF1/GTP/ER cargo protein [Golgi to ER transport vesicle membrane] => ARF1/GDP {inactive} [cytosol] + coatomer protein complex [cytosol] + ER cargo protein (EREG) [endoplasmic reticulum]
Catalysed by: GIT 1-2 (GIT1) {active} [plasma membrane] | ARF-GAP1 (ARFGAP1) {active} | KDEL/ARF-GAP1 {active} | ASAP1 {active} [plasma membrane]
Inhibitors (-): ARF1/GTP/GGA3/ARF-GAP1 {active} [Golgi to ER transport vesicle membrane]
Where:
  coatomer protein complex/ARF1/GTP/ER cargo protein = complex of ARF1, GTP, CLTA, ER cargo protein (EREG), CLTB, COPA, COP (1313)
  ARF1/GDP {inactive} = complex of ARF1, GDP
  coatomer protein complex = complex of CLTA, CLTB, COP (1313), COPA
PMID: 11301005
Leads to: step 21, step 27

(21) Complex assembly
Equation: ARF1/GTP/Membrin/GBF1/p115 + coatomer protein complex [cytosol] => p115 (USO1) + GBF1 + Membrin (GOSR2) + ARF1/GTP/coatomer protein complex [Golgi to ER transport vesicle membrane]
Catalysed by: Phosphatic acid | PI-4-5-P2
Where:
  ARF1/GTP/Membrin/GBF1/p115 = complex of GBF1, ARF1, GTP, Membrin (GOSR2), p115 (USO1)
  ARF1/GTP/coatomer protein complex = complex of ARF1, CLTA, GTP, CLTB, COP (1313), COPA
Leads to: step 23, step 24, step 26, step 22

(22) Complex assembly
Equation: Membrin (GOSR2) + ARF1/GDP [plasma membrane] + ARF1/GTP {active} [plasma membrane] => ARF1/GDP/Membrin + ARF1/GTP/Membrin {active} [plasma membrane]
Where:
  ARF1/GDP/Membrin = complex of ARF1, Membrin (GOSR2), GDP
  ARF1/GTP/Membrin {active} = complex of ARF1, GTP, Membrin (GOSR2)
PMID: 15781476
Leads to: step 23

(23) Complex assembly
Equation: p115 (USO1) + GBF1 + Brefeldin A + ARF1/GDP/Membrin + ARF1/GTP/Membrin {active} [plasma membrane] => ARF1/GTP/Membrin/GBF1/p115 + ARF1/GDP/Membrin/GBF1/p115/Brefeldin A {inactive}
Where:
  ARF1/GDP/Membrin/GBF1/p115/Brefeldin A {inactive} = complex of GBF1, ARF1, Brefeldin A, Membrin (GOSR2), GDP, p115 (USO1)
Leads to: step 21

(24) Complex assembly
Equation: ARF1/GTP/coatomer protein complex [Golgi to ER transport vesicle membrane] + ARF-GAP1 (ARFGAP1) {active} [plasma membrane] => coatomer protein complex/ARF1/GTP/ARF-GAP1 [Golgi to ER transport vesicle membrane]
Where:
  coatomer protein complex/ARF1/GTP/ARF-GAP1 = complex of ARF1, GTP, CLTA, ARF-GAP1 (ARFGAP1) {active}, CLTB, COPA, COP (1313)
Leads to: step 25

(25) Complex assembly
Equation: coatomer protein complex/ARF1/GTP/ARF-GAP1 [Golgi to ER transport vesicle membrane] + ER cargo protein (EREG) => coatomer protein complex/ARF1/GTP/ARF-GAP1/ER cargo protein [Golgi to ER transport vesicle membrane]
Catalysed by: ARF-GAP1/v-SNARE [Golgi to ER transport vesicle membrane]
Where:
  coatomer protein complex/ARF1/GTP/ARF-GAP1/ER cargo protein = complex of ARF1, CLTA, GTP, ARF-GAP1 (ARFGAP1) {active}, ER cargo protein (EREG), CLTB, COP (1313), COPA
  ARF-GAP1/v-SNARE = complex of ARF-GAP1 (ARFGAP1), v-SNARE (YKT6)
PMID: 11970962

(26) Complex assembly
Equation: CD4/HIV Nef/AP2/vacuolar proton-transporting V-type ATPase complex [early endosome] + ARF1/GTP/coatomer protein complex [Golgi to ER transport vesicle membrane] => CD4/HIV Nef/AP2/vacuolar proton-transporting V-type ATPase complex/Coatomer protein complex/ARF1/GTP [endosome]
Where:
  CD4/HIV Nef/AP2/vacuolar proton-transporting V-type ATPase complex = complex of CD4, vacuolar proton-transporting V-type ATPase complex, HIV Nef, AP2
  CD4/HIV Nef/AP2/vacuolar proton-transporting V-type ATPase complex/Coatomer protein complex/ARF1/GTP = complex of CD4, ARF1, HIV Nef, GTP, CLTA, CLTB, vacuolar proton-transporting V-type ATPase complex, COP (1313), COPA, AP2
Leads to: degradation

(27) Complex assembly
Equation: ARF1/GTP {active} [peroxisome] + coatomer protein complex [cytosol] => ARF1/GTP/coatomer protein complex [peroxisome]
Catalysed by: ATP
PMID: 16100119

(28) Complex assembly
Equation: ARF1/GTP {active} [Golgi to ER transport vesicle membrane] + ARHGAP10 [cytosol] => ARF1/GTP/ARHGAP10 {active} [Golgi to ER transport vesicle membrane]
Where:
  ARF1/GTP/ARHGAP10 {active} = complex of ARHGAP10, ARF1, GTP
PMID: 15793564
Leads to: step 29, actin filament polymerization

(29)
Equation: Arp2/3 (ACTR2) => Arp2/3 Overexpression on golgi (ACTR3)
Catalysed by: ARF1/GTP/ARHGAP10 {active} [Golgi to ER transport vesicle membrane]

(30) Complex assembly
Equation: vacuolar proton-transporting V-type ATPase complex + AP2 + CD4 [plasma membrane] + HIV Nef => CD4/HIV Nef/AP2/vacuolar proton-transporting V-type ATPase complex [early endosome]
Where:
  AP2 = complex of adaptor-related protein complex 2 mu 1 subunit (AP2M1), adaptor-related protein complex 2 alpha 1 subunit (AP2A1)
PMID: 15202998

(31) Transport with reaction
Equation: ARF1/GDP [plasma membrane] => ARF1/GDP {inactive} [cytosol]

Participating genes (29): 1313, ACTR2, ACTR3, AP2A1, AP2M1, ARF1, ARFGAP1, ARFGEF1, ARFIP2, ARHGAP10, ASAP1, CD4, CLTA, CLTB, COPA, CYTH1, CYTH2, EREG, GBF1, GGA3, GIT1, GOSR2, KDELR1, PAPOLA, PIP5K1A, PLD2, RAC1, USO1, YKT6